Ortholog: carbazole 1,9a-dioxygenase
KEGG ortholog K15751
Symbol: carAa
EC: 1.14.12.22

Reactions catalysed:
  Carbazole + Oxygen + NADH + H+ <=> 2'-Aminobiphenyl-2,3-diol + NAD+ (R05414)
  Carbazole + NADPH + H+ + Oxygen <=> 2'-Aminobiphenyl-2,3-diol + NADP+ (R09512)

Pathways:
  Dioxin degradation (map00621)
  Metabolic pathways (map01100)
  Microbial metabolism in diverse environments (map01120)
  Degradation of aromatic compounds (map01220)

Modules:
  Carbazole degradation, carbazole => 2-oxopent-4-enoate + anthranilate (M00544)

Functional classification:
  Enzymes > 1. Oxidoreductases > 1.14  Acting on paired donors, with incorporation or reduction of molecular oxygen > 1.14.12  With NADH or NADPH as one donor, and incorporation of two atoms of oxygen into the other donor > 1.14.12.22  carbazole 1,9a-dioxygenase
  Dioxygenases [br01602.html] > Dioxygenases in aromatic ring cleavage

Cross-references:
  GO: 0018564

References:
  Sato SI et al. Identification and characterization of genes encoding carbazole 1,9a-dioxygenase in Pseudomonas sp. strain CA10. J Bacteriol 179:4850-8 (1997) PMID:9244274
  Gai Z et al. The genes coding for the conversion of carbazole to catechol are flanked by IS6100 elements in Sphingomonas sp. strain XLDN2-5. PLoS One 5:e10018 (2010) doi:10.1371/journal.pone.0010018
